Benzoyl peroxide and erythromycin
KEGG drug D11646
Also called: Aktipak (TN)

Properties:
- Component: Benzoyl peroxide, Erythromycin

Efficacy:
- Anti-acne

Diseases:
- Acne vulgaris

Classification:
- Anatomical Therapeutic Chemical (ATC) classification > D DERMATOLOGICALS > D10 ANTI-ACNE PREPARATIONS > D10A ANTI-ACNE PREPARATIONS FOR TOPICAL USE > D10AE Peroxides > D10AE51 Benzoyl peroxide, combinations
- Anatomical Therapeutic Chemical (ATC) classification > D DERMATOLOGICALS > D10 ANTI-ACNE PREPARATIONS > D10A ANTI-ACNE PREPARATIONS FOR TOPICAL USE > D10AF Antiinfectives for treatment of acne > D10AF52 Erythromycin, combinations
- USP drug classification > Dermatological Agents > Acne and Rosacea Agents > Acne and Rosacea Agents, Combinations > Benzoyl Peroxide/ Erythromycin

Comment:
- ATC code: D10AE51 D10AF52
- Product: D11646<US>

Cross-references:
- CAS: 376597-09-0
- PubChem: 405226513
